# KIF13A
Type: protein
Organism: Homo sapiens
Identifier: Q9H1H9
Protein name: Kinesin-like protein KIF13A

Targets:
- KIF13A up-regulates the activity of TTC19 by binding. PMID 20208530
- KIF13A up-regulates the activity of ZFYVE26 by binding. PMID 20208530
- KIF13A up-regulates Early Endosome (complex) by relocalization. PMID 30404817